Organism: Homo sapiens
Source: DisGeNet, disease

Members (2):
COL4A3, MYH9

Category: Hemorrhagic hereditary nephritis